CoA-disulfide
KEGG compound C02015

Properties:
Formula: C42H70N14O32P6S2
Exact mass: 1532.2148
Mol weight: 1533.06

Reactions:
NAD+ + 2 CoA <=> CoA-disulfide + NADH + H+ (R00091)
2 CoA + NADP+ <=> CoA-disulfide + NADPH + H+ (R07175, EC 1.8.1.14)

Cross-references:
PubChem: 5111
ChEBI: 16161
PDB-CCD: 5NG[PDBj]
J-GLOBAL: J482.279J
